Pathway figure: Pseudoalteromonas Clade with Remarkable Biosynthetic Potential
Paper: A Pseudoalteromonas Clade with Remarkable Biosynthetic Potential. Rocky Chau, et al. Appl Environ Microbiol. 2021 Mar;87(6):e02604-20. PMC8105009, F5

Caption: Proposed biosynthetic pathway of pseudoalterobactin in HM-SA03. PabI is proposed to function iteratively to incorporate two hydroxyaspartic acid residues into the compound. A lack of hydroxylation enzymes and a presence of 2-isopropylmalate metabolism enzymes indicate the intact incorporation of hydroxyaspartic acid, rather than a downstream (postincorporation) hydroxylation.
